Pathway: lipopolysaccharide biosynthesis
Organism: Bacteroides thetaiotaomicron (strain ATCC 29148 / DSM 2079 / JCM 5827 / CCUG 10774 / NCTC 10582 / VPI-5482 / E50)

Class: Bacterial outer membrane biogenesis

Member: 3-deoxy-manno-octulosonate cytidylyltransferase, gene kdsB (BT_0745), UniProt Q8A9S0, EC 2.7.7.38
  3-deoxy-alpha-D-manno-oct-2-ulosonate + CTP = CMP-3-deoxy-beta-D-manno-octulosonate + diphosphate [RHEA:23448]
  Location: Cytoplasm
  Function: Activates KDO (a required 8-carbon sugar) for incorporation into bacterial lipopolysaccharide in Gram-negative bacteria.
  Evidence for the pathway: by sequence model
